Glycolysis in Chattonella marina var. antiqua (Red tide flagellate) (Chattonella antiqua)

Class: Carbohydrate degradation

Sub-pathway: pyruvate from D-glyceraldehyde 3-phosphate
Step 1 of 5: Glyceraldehyde-3-phosphate dehydrogenase, UniProt C0HLQ6, EC 1.2.1.12
  D-glyceraldehyde 3-phosphate + phosphate + NAD(+) = (2R)-3-phospho-glyceroyl phosphate + NADH + H(+) [RHEA:10300]
  Location: Cytoplasm
  Function: Catalyzes the oxidative phosphorylation of glyceraldehyde 3-phosphate (G3P) to 1,3-bisphosphoglycerate (BPG) using the cofactor NAD.
  Evidence for the pathway: by similarity
